Organism: Escherichia coli O139:H28 (strain E24377A / ETEC)

Sub-pathway: L-leucine from 3-methyl-2-oxobutanoate
Step 1 of 4: 2-isopropylmalate synthase, gene leuA (EcE24377A_0077), UniProt A7ZHG6, EC 2.3.3.13
  3-methyl-2-oxobutanoate + acetyl-CoA + H2O = (2S)-2-isopropylmalate + CoA + H(+) [RHEA:21524]
  Cofactors: Mn(2+)
  Location: Cytoplasm
  Function: Catalyzes the condensation of the acetyl group of acetyl-CoA with 3-methyl-2-oxobutanoate (2-ketoisovalerate) to form 3-carboxy-3-hydroxy-4-methylpentanoate (2-isopropylmalate).
  Evidence for the pathway: by sequence model
Step 2 of 4: 3-isopropylmalate dehydratase large subunit, gene leuC (EcE24377A_0075), UniProt A7ZHG4, EC 4.2.1.33
  (2R,3S)-3-isopropylmalate = (2S)-2-isopropylmalate [RHEA:32287]
  Cofactors: [4Fe-4S] cluster
  Function: Catalyzes the isomerization between 2-isopropylmalate and 3-isopropylmalate, via the formation of 2-isopropylmaleate.
  Evidence for the pathway: by sequence model
Step 2 of 4: 3-isopropylmalate dehydratase small subunit, gene leuD (EcE24377A_0074), UniProt A7ZHG3, EC 4.2.1.33
  (2R,3S)-3-isopropylmalate = (2S)-2-isopropylmalate [RHEA:32287]
  Function: Catalyzes the isomerization between 2-isopropylmalate and 3-isopropylmalate, via the formation of 2-isopropylmaleate.
  Evidence for the pathway: by sequence model

Pathway: L-leucine biosynthesis (amino-acid biosynthesis) in Escherichia coli O139:H28 (strain E24377A / ETEC).
